Organism: Bacillus thuringiensis subsp. konkukian (strain 97-27)

Sub-pathway: N-acetyl-alpha-D-glucosamine 1-phosphate from alpha-D-glucosamine 6-phosphate (route II)
Step 2 of 2: Bifunctional protein GlmU, gene glmU (BT9727_0044), UniProt Q6HPW8, EC 2.7.7.23, 2.3.1.157
  alpha-D-glucosamine 1-phosphate + acetyl-CoA = N-acetyl-alpha-D-glucosamine 1-phosphate + CoA + H(+) [RHEA:13725]
  N-acetyl-alpha-D-glucosamine 1-phosphate + UTP + H(+) = UDP-N-acetyl-alpha-D-glucosamine + diphosphate [RHEA:13509]
  Cofactors: Mg(2+)
  Location: Cytoplasm
  Function: Catalyzes the last two sequential reactions in the de novo biosynthetic pathway for UDP-N-acetylglucosamine (UDP-GlcNAc). The C-terminal domain catalyzes the transfer of acetyl group from acetyl coenzyme A to glucosamine-1-phosphate (GlcN-1-P) to produce N-acetylglucosamine-1-phosphate (GlcNAc-1-P), which is converted into UDP-GlcNAc by the transfer of uridine 5-monophosphate (from uridine 5-triphosphate), a reaction catalyzed by the N-terminal domain.
  Evidence for the pathway: by sequence model

Sub-pathway: UDP-N-acetyl-alpha-D-glucosamine from N-acetyl-alpha-D-glucosamine 1-phosphate
Step 1 of 1: Bifunctional protein GlmU, gene glmU (BT9727_0044), UniProt Q6HPW8, EC 2.7.7.23, 2.3.1.157
  alpha-D-glucosamine 1-phosphate + acetyl-CoA = N-acetyl-alpha-D-glucosamine 1-phosphate + CoA + H(+) [RHEA:13725]
  N-acetyl-alpha-D-glucosamine 1-phosphate + UTP + H(+) = UDP-N-acetyl-alpha-D-glucosamine + diphosphate [RHEA:13509]
  Cofactors: Mg(2+)
  Location: Cytoplasm
  Evidence for the pathway: by sequence model

Pathway: UDP-N-acetyl-alpha-D-glucosamine biosynthesis (nucleotide-sugar biosynthesis) in Bacillus thuringiensis subsp. konkukian (strain 97-27).
